EC 4.4.1.3: dimethylpropiothetin dethiomethylase (BRENDA) (part 1 of 2)
Reaction: S,S-dimethyl-beta-propiothetin = Dimethyl sulfide + Acrylate
Class: Lyases > Carbon-sulfur lyases > Carbon-sulfur lyases (only sub-subclass identified to date)
Synonyms: DddL lyase, dddP, desulfhydrase, dethiomethylase, dimethylpropiothetin, dimethylsulfoniopropionate lyase, DLA, DMSP, DMSP lyase, DMSP-lyase
KEGG pathways: Biosynthesis of secondary metabolites; Cysteine and methionine metabolism; Sulfur metabolism
MetaCyc pathways: L-methionine biosynthesis I; dimethylsulfoniopropanoate degradation I (cleavage); homocysteine and cysteine interconversion; hydrogen sulfide biosynthesis II (mammalian); superpathway of dimethylsulfoniopropanoate degradation
BRENDA pathways: cysteine metabolism; methionine metabolism

Protein:
- Vertebrata lanosa, Alcaligenes sp., Alcaligenes sp. M3A, Oceanimonas doudoroffii, Fusarium lateritium, Emiliania huxleyi, no activity in Gephyrocapsa oceanica, no activity in Heterosigma akashiwo, no activity in Isochrysis galbana, Cereibacter sphaeroides 2.4.1, Cereibacter sphaeroides ATCC 17025, Cereibacter sphaeroides ATCC 17029, Fulvimarina pelagi, Pseudooceanicola batsensis, Roseibium aggregatum IAM 12614, Sulfitobacter sp. EE-36, Yoonia vestfoldensis, Gephyrocapsa oceanica, Roseovarius nubinhibens, Ruegeria lacuscaerulensis, Ruegeria lacuscaerulensis DSM 11314, Phaeobacter inhibens, Phaeobacter inhibens DSM 17395 [Cantoni 1956, Ansede 1997, Bacic 1998, Yoch 1997, De Souza 1995a, De Souza 1995b, Steinke 2000, Niki 2000, Curson 2008b, Franklin 2010, Kirkwood 2010, Wang 2018, Burkhardt 2017]
- (Lohmann) Hay et Mohler; Emiliania huxleyi [Wolfe 2002]
- 3 isoform: UMDL1, UMDL2, UMDL3; Ulva curvata [De Souza 1996]
- Halim; Alexandrium ssp., Alexandrium ssp. Halim [Wolfe 2002]
- alpha-subclass, enzyme is induced by beta-dimethylsulfoniopropanoate, acrylate, beta-hydroxyproprionate; unidentified proteobacterium [Ansede 2001]
- gene DMSP; Roseobacter denitrificans, Roseobacter denitrificans Och114 [Conway 2012]
- gene dddL; Fulvimarina pelagi HTCC2506, Pseudooceanicola batsensis HTCC2597, Stappia sp., Stappia sp. KB902, Sulfitobacter sp. EE-36, Yoonia vestfoldensis [Curson 2008a]
- high enzymic activity; Heterocapsa triquetra, Scrippsiella trochoidea [Niki 2000]
- induction of enzyme by beta-dimethylsulfonioproprionate, acrylate or beta-hydroxyproprionate; Alcaligenes faecalis [Ansede 1999]
- strain 2.4.1, no activity in strain ATCC 17025, gene dddL; Cereibacter sphaeroides [Curson 2008a]
- A0A8G2CC70; Halodesulfovibrio aestuarii [Lei 2018]
- D0CY07; Ruegeria lacuscaerulensis, Ruegeria lacuscaerulensis DSM 11314 [Wang 2015]
- dddQ (D0CY60); Ruegeria lacuscaerulensis, Ruegeria lacuscaerulensis DSM 11314 [Brummett 2016]
- dddQ (Q5LT18), dddW (Q5LW89); Ruegeria pomeroyi, Ruegeria pomeroyi DSM 15171 [Burkhardt 2017]
- dddW (Q5LW89); Ruegeria pomeroyi, Ruegeria pomeroyi DSM 15171 [Brummett 2015]
- dddY (E7DDH2); Alcaligenes faecalis [Lei 2018]
- F963_02809 (N8X9V6); Acinetobacter bereziniae, Acinetobacter bereziniae NIPH 3 [Li 2017]

Reaction and mechanism:
- S,S-dimethyl-beta-propiothetin = dimethyl sulfide + acrylate (mechanism); Alcaligenes faecalis, unidentified proteobacterium [Ansede 1999, Ansede 2001]

Natural substrates and products:
- activity is induced by dimethylsulfoniopropionate or dimethylseleniopropionate; Alcaligenes sp., Oceanimonas doudoroffii, Alcaligenes sp. M3A [Ansede 1997]
- activity is induced by dimethylsulfoniopropionate, acrylate, acrylamide or methacrylate; Alcaligenes sp., Alcaligenes sp. M3A [De Souza 1995b]
- activity is induced by dimethylsulfoniopropionate, choline or glycine betaine; Fusarium lateritium [Bacic 1998]
- activity is induced by dimethylsulfoniopropionate, dimethyl sulfide, dimethylglycine or glycine betaine; Oceanimonas doudoroffii [De Souza 1995b]
- inducible by both acrylate and dimethylsulfoniopropionate; Alcaligenes sp., Alcaligenes sp. M3A [De Souza 1995a]
- maximum enzyme production in full-strength seawater or in 50 mM phosphate buffer containing 0.6 M NaCl; Oceanimonas doudoroffii [De Souza 1995b]
- S,S-dimethyl-beta-propiothetin -> dimethyl sulfide + acrylate (the alpha-proteobacterium Sulfitobacter EE-36 produces the gas dimethylsulfide from dimethylsulfoniopropionate, an abundant antistress molecule made by many marine phytoplankton); Cereibacter sphaeroides [Curson 2008a]
- S,S-dimethyl-beta-propiothetin -> dimethyl sulfide + acrylate (the alpha-proteobacterium produces the gas dimethylsulfide from dimethylsulfoniopropionate, an abundant antistress molecule made by many marine phytoplankton); Sulfitobacter sp. EE-36, Fulvimarina pelagi HTCC2506, Yoonia vestfoldensis, Pseudooceanicola batsensis HTCC2597, Stappia sp., Stappia sp. KB902 [Curson 2008a]

Substrates and products:
- enzyme is member of the M24B family, which acts on a non-peptide substrate and has no metal cofactor; Roseovarius nubinhibens [Kirkwood 2010]
- enzyme shows no detectable activity toward the typical substrate (Val-Pro) of M24 peptidases; Ruegeria lacuscaerulensis, Ruegeria lacuscaerulensis DSM 11314 [Wang 2015]
- 3-(thiolan-1-ium-1-yl)propanoate -> thiolane + acrylate; Phaeobacter inhibens, Ruegeria pomeroyi, Ruegeria pomeroyi DSM 15171, Phaeobacter inhibens DSM 17395 [Burkhardt 2017]
- beta-dimethylsulfoniopropanoate -> dimethylsulfide + acrylate; Alcaligenes faecalis, Heterocapsa triquetra, Scrippsiella trochoidea, Roseovarius nubinhibens, Halodesulfovibrio aestuarii, Acinetobacter bereziniae, Acinetobacter bereziniae NIPH 3, Ruegeria lacuscaerulensis, Ruegeria lacuscaerulensis DSM 11314, Ruegeria pomeroyi, Ruegeria pomeroyi DSM 15171 [Ansede 1999, Niki 2000, Kirkwood 2010, Lei 2018, Li 2017, Wang 2015, Brummett 2015]
- diethylsulfoniopropionate -> diethylsulfide + acrylate; Phaeobacter inhibens, Ruegeria pomeroyi, Ruegeria pomeroyi DSM 15171, Phaeobacter inhibens DSM 17395 [Burkhardt 2017]
- dimethylseleniopropionate -> dimethylselenide + acrylate; Alcaligenes sp., Oceanimonas doudoroffii, Alcaligenes sp. M3A, Phaeobacter inhibens, Ruegeria pomeroyi, Ruegeria pomeroyi DSM 15171, Phaeobacter inhibens DSM 17395 [Ansede 1997, Burkhardt 2017]
- dimethylsulfoniopropionate -> dimethylsulfide + acrylate; Ulva curvata, Sulfitobacter sp. EE-36, Yoonia vestfoldensis, Cereibacter sphaeroides 2.4.1, Cereibacter sphaeroides ATCC 17025, Cereibacter sphaeroides ATCC 17029, Fulvimarina pelagi, Pseudooceanicola batsensis, Roseibium aggregatum IAM 12614, Phaeobacter inhibens, Ruegeria pomeroyi, Ruegeria pomeroyi DSM 15171, Phaeobacter inhibens DSM 17395 [De Souza 1996, Curson 2008b, Burkhardt 2017]
- ethylmethylsulfoniopropionate -> ethylmethylsulfide + acrylate; Phaeobacter inhibens, Ruegeria pomeroyi, Ruegeria pomeroyi DSM 15171, Phaeobacter inhibens DSM 17395 [Burkhardt 2017]
- methylpropylsulfoniopropionate -> methylpropylsulfide + acrylate; Phaeobacter inhibens, Ruegeria pomeroyi [Burkhardt 2017]
- S,S-dimethyl-beta-propiothetin -> dimethyl sulfide + acrylate; Vertebrata lanosa, Alcaligenes sp., Alcaligenes sp. M3A, Oceanimonas doudoroffii, Emiliania huxleyi, Cereibacter sphaeroides, Sulfitobacter sp. EE-36, Fulvimarina pelagi HTCC2506, Yoonia vestfoldensis, Pseudooceanicola batsensis HTCC2597, Stappia sp., Stappia sp. KB902 [Cantoni 1956, De Souza 1995a, De Souza 1995b, Steinke 2000, Curson 2008a]
- S,S-dimethyl-beta-propiothetin -> dimethyl sulfide + acrylate (i.e. , dimethylsulfoniopropionate ?); Alcaligenes sp., Oceanimonas doudoroffii, Alcaligenes sp. M3A, Fusarium lateritium [Ansede 1997, Bacic 1998]

Metals and ions:
- none of the metals Co, Cu, Mn, Ni or Zn is detected at above background levels; Roseovarius nubinhibens [Kirkwood 2010]
- Ca2+; Alcaligenes faecalis, Halodesulfovibrio aestuarii [Lei 2018]
- Cobalt (DddW has the highest affinity for binding Fe(II) at 5 nM, followed by Co(II), Ni(II), and Cu(II) at about 1-3 microM); Ruegeria pomeroyi [Brummett 2015]
- copper (DddW has the highest affinity for binding Fe(II) at 5 nM, followed by Co(II), Ni(II), and Cu(II) at about 1-3 microM); Ruegeria pomeroyi [Brummett 2015]
- Iron (isolated protein contains 0.5 Fe per subunit. The UV-visible spectrum exhibits a feature at 550 nm, consistent with a tyrosinate-Fe(III) ligand-to-metal charge transfer transition. Both the Fe(III) oxidized and Fe(II) reduced species are active); Ruegeria lacuscaerulensis [Brummett 2016]
- Iron (the as-isolated enzyme contains 0.2-0.4 equivalents of bound iron. DddW has the highest affinity for binding Fe(II) at 5 nM, followed by Co(II), Ni(II), and Cu(II) at about 1-3 microM, with Mn(II) and Fe(III) exhibiting weaker binding affinities. The presence of Fe(II) or Mn(II) elicits an about 40fold increase in DddW lyase activity compared to the apo-enzyme); Ruegeria pomeroyi [Brummett 2015]
- Manganese (the presence of Fe(II) or Mn(II) elicits an about 40fold increase in DddW lyase activity compared to the apo-enzyme); Ruegeria pomeroyi [Brummett 2015]
- Mn2+; Alcaligenes faecalis, Halodesulfovibrio aestuarii [Lei 2018]
- Nickel (DddW has the highest affinity for binding Fe(II) at 5 nM, followed by Co(II), Ni(II), and Cu(II) at about 1-3 microM); Ruegeria pomeroyi [Brummett 2015]
- Zinc (Zn2+ is bound at the active site); Acinetobacter bereziniae [Li 2017]

Activators (+):
- light (light regime of enzyme activity); Emiliania huxleyi, Alexandrium ssp. [Wolfe 2002]
- polyamines (stimulate enzyme activity); Emiliania huxleyi, Alexandrium ssp. [Wolfe 2002]
- sulfhydryl compounds (required); Vertebrata lanosa [Cantoni 1956]

Inhibitors (-):
- not inhibitory: EDTA at 25 mM, bipyridyl at 2.5 mM; Roseovarius nubinhibens [Kirkwood 2010]
- 1,10-phenanthroline (10 mM, almost complete inhibition); Ruegeria lacuscaerulensis [Wang 2015]
- 2,4-dinitrophenol; Oceanimonas doudoroffii [Yoch 1997]
- 2-(N-morpholino)ethanesulfonic acid; Ruegeria lacuscaerulensis [Wang 2015]
- azide; Oceanimonas doudoroffii [De Souza 1995b]
- azide (no inhibition); Alcaligenes sp. [De Souza 1995b]
- bipyridyl (10 mM, 50% inhibition); Ruegeria lacuscaerulensis [Wang 2015]
- CN-; Oceanimonas doudoroffii [Yoch 1997, De Souza 1995b]
- CN- (no inhibition); Alcaligenes sp. [De Souza 1995b]
- dimethylseleniopropionate (above 1 mM); Alcaligenes sp., Oceanimonas doudoroffii [Ansede 1997]
- membrane-impermeable thiol-binding reagents; Oceanimonas doudoroffii [Yoch 1997]
- N,N,N',N'-tetrakis(2-pyridylmethyl)ethane-1,2-diamine (selectively inhibits all known members of the cupin-DMSP lyases and lyase-like-superfamily that exhibit DMSP lyase activity); Alcaligenes faecalis, Halodesulfovibrio aestuarii [Lei 2018]
- Nystatin; Fusarium lateritium [Bacic 1998]
- p-chloromercuriphenylsulfonate; Fusarium lateritium [Bacic 1998]
- PCMB; Oceanimonas doudoroffii [De Souza 1995b]
- PCMB (no inhibition); Alcaligenes sp. [De Souza 1995b]

KM:
- 0.02 mM for dimethylsulfoniopropionate (less than 0.02 mM); Oceanimonas doudoroffii [De Souza 1995b]
- 0.52 mM for dimethylsulfoniopropionate; Ulva curvata [De Souza 1996]
- 0.85 mM for beta-dimethylsulfoniopropanoate (pH 8.0, 30°C); Halodesulfovibrio aestuarii [Lei 2018]
- 1.2 mM for dimethylsulfoniopropionate; Fusarium lateritium [Bacic 1998]
- 1.4 mM for dimethylsulfoniopropionate; Alcaligenes sp. [De Souza 1995a]
- 10.7 mM for ethylmethylsulfoniopropionate (30°C, pH not specified in the publication); Ruegeria pomeroyi [Burkhardt 2017]
- 102.6 mM for 3-(thiolan-1-ium-1-yl)propanoate (30°C, pH not specified in the publication); Phaeobacter inhibens [Burkhardt 2017]
- 12.8 mM for dimethylsulfoniopropionate (30°C, pH not specified in the publication); Ruegeria pomeroyi [Burkhardt 2017]
- 14 mM for beta-dimethylsulfoniopropanoate (pH 6.0, 30°C); Roseovarius nubinhibens [Kirkwood 2010]
- 16.4 mM for diethylsulfoniopropionate (30°C, pH not specified in the publication); Phaeobacter inhibens [Burkhardt 2017]
- 17.1 mM for beta-dimethylsulfoniopropanoate (pH 6.0, 60°C); Ruegeria lacuscaerulensis [Wang 2015]
- 18.7 mM for dimethylseleniopropionate (30°C, pH not specified in the publication); Ruegeria pomeroyi [Burkhardt 2017]
- 2 mM for dimethylsulfoniopropionate; Alcaligenes sp. [De Souza 1995b]
- 2.56 mM for beta-dimethylsulfoniopropanoate (pH 8.0, 30°C); Alcaligenes faecalis [Lei 2018]
- 21.4 mM for dimethylseleniopropionate (30°C, pH not specified in the publication); Phaeobacter inhibens [Burkhardt 2017]
- 26.1 mM for ethylmethylsulfoniopropionate (30°C, pH not specified in the publication); Ruegeria pomeroyi [Burkhardt 2017]
- 27.8 mM for methylpropylsulfoniopropionate (30°C, pH not specified in the publication); Phaeobacter inhibens [Burkhardt 2017]
- 28.6 mM for dimethylsulfoniopropionate (30°C, pH not specified in the publication); Ruegeria pomeroyi [Burkhardt 2017]
- 31.4 mM for 3-(thiolan-1-ium-1-yl)propanoate (30°C, pH not specified in the publication); Ruegeria pomeroyi [Burkhardt 2017]
- 31.4 mM for diethylsulfoniopropionate (30°C, pH not specified in the publication); Ruegeria pomeroyi [Burkhardt 2017]
- 33.4 mM for ethylmethylsulfoniopropionate (30°C, pH not specified in the publication); Phaeobacter inhibens [Burkhardt 2017]
- 34.8 mM for dimethylsulfoniopropionate (30°C, pH not specified in the publication); Phaeobacter inhibens [Burkhardt 2017]
- 35.7 mM for methylpropylsulfoniopropionate (30°C, pH not specified in the publication); Ruegeria pomeroyi [Burkhardt 2017]
- 4.2 mM for dimethylseleniopropionate (30°C, pH not specified in the publication); Ruegeria pomeroyi [Burkhardt 2017]
- 4.5 mM for beta-dimethylsulfoniopropanoate (presence of Mn2+, pH 8.0, temperature not specified in the publication); Ruegeria pomeroyi [Brummett 2015]
- 5 mM for beta-dimethylsulfoniopropanoate (pH 8.0, 60°C); Acinetobacter bereziniae [Li 2017]
- 5.7 mM for 3-(thiolan-1-ium-1-yl)propanoate (30°C, pH not specified in the publication); Ruegeria pomeroyi [Burkhardt 2017]
- 8 mM for methylpropylsulfoniopropionate (30°C, pH not specified in the publication); Ruegeria pomeroyi [Burkhardt 2017]
- 8.2 mM for diethylsulfoniopropionate (30°C, pH not specified in the publication); Ruegeria pomeroyi [Burkhardt 2017]
- 8.68 mM for beta-dimethylsulfoniopropanoate (presence of Fe2+, pH 8.0, temperature not specified in the publication); Ruegeria pomeroyi [Brummett 2015]

kcat:
- 0.93 s-1 for dimethylsulfoniopropionate (30°C, pH not specified in the publication); Ruegeria pomeroyi [Burkhardt 2017]
- 1.47 s-1 for ethylmethylsulfoniopropionate (30°C, pH not specified in the publication); Ruegeria pomeroyi [Burkhardt 2017]
- 1.58 s-1 for 3-(thiolan-1-ium-1-yl)propanoate (30°C, pH not specified in the publication); Ruegeria pomeroyi [Burkhardt 2017]
- 1.67 s-1 for methylpropylsulfoniopropionate (30°C, pH not specified in the publication); Phaeobacter inhibens [Burkhardt 2017]
- 1.71 s-1 for diethylsulfoniopropionate (30°C, pH not specified in the publication); Phaeobacter inhibens [Burkhardt 2017]
- 1.83 s-1 for dimethylseleniopropionate (30°C, pH not specified in the publication); Ruegeria pomeroyi [Burkhardt 2017]
- 10.9 s-1 for methylpropylsulfoniopropionate (30°C, pH not specified in the publication); Ruegeria pomeroyi [Burkhardt 2017]
- 11.5 s-1 for ethylmethylsulfoniopropionate (30°C, pH not specified in the publication); Ruegeria pomeroyi [Burkhardt 2017]
- 11.9 s-1 for diethylsulfoniopropionate (30°C, pH not specified in the publication); Ruegeria pomeroyi [Burkhardt 2017]
- 1130 s-1 for beta-dimethylsulfoniopropanoate (pH 8.0, 30°C); Halodesulfovibrio aestuarii [Lei 2018]
- 16.8 s-1 for dimethylsulfoniopropionate (30°C, pH not specified in the publication); Ruegeria pomeroyi [Burkhardt 2017]
- 17.33 s-1 for beta-dimethylsulfoniopropanoate (presence of Mn2+, pH 8.0, temperature not specified in the publication); Ruegeria pomeroyi [Brummett 2015]
- 18.25 s-1 for beta-dimethylsulfoniopropanoate (presence of Fe2+, pH 8.0, temperature not specified in the publication); Ruegeria pomeroyi [Brummett 2015]
- 2.04 s-1 for 3-(thiolan-1-ium-1-yl)propanoate (30°C, pH not specified in the publication); Phaeobacter inhibens [Burkhardt 2017]
- 2.07 s-1 for ethylmethylsulfoniopropionate (30°C, pH not specified in the publication); Phaeobacter inhibens [Burkhardt 2017]
- 2.22 s-1 for diethylsulfoniopropionate (30°C, pH not specified in the publication); Ruegeria pomeroyi [Burkhardt 2017]
- 21.9 s-1 for 3-(thiolan-1-ium-1-yl)propanoate (30°C, pH not specified in the publication); Ruegeria pomeroyi [Burkhardt 2017]
- 3.73 s-1 for methylpropylsulfoniopropionate (30°C, pH not specified in the publication); Ruegeria pomeroyi [Burkhardt 2017]
- 3.85 s-1 for dimethylsulfoniopropionate (30°C, pH not specified in the publication); Phaeobacter inhibens [Burkhardt 2017]
- 31.2 s-1 for dimethylseleniopropionate (30°C, pH not specified in the publication); Ruegeria pomeroyi [Burkhardt 2017]
- 4.25 s-1 for dimethylseleniopropionate (30°C, pH not specified in the publication); Phaeobacter inhibens [Burkhardt 2017]
- 8300 s-1 for beta-dimethylsulfoniopropanoate (pH 8.0, 60°C); Acinetobacter bereziniae [Li 2017]
- 900 s-1 for beta-dimethylsulfoniopropanoate (pH 8.0, 30°C); Alcaligenes faecalis [Lei 2018]

kcat/KM:
- 0.02 mM-1 s-1 for 3-(thiolan-1-ium-1-yl)propanoate (30°C, pH not specified in the publication); Phaeobacter inhibens [Burkhardt 2017]
- 0.032 mM-1 s-1 for dimethylsulfoniopropionate (30°C, pH not specified in the publication); Ruegeria pomeroyi [Burkhardt 2017]
- 0.05 mM-1 s-1 for 3-(thiolan-1-ium-1-yl)propanoate (30°C, pH not specified in the publication); Ruegeria pomeroyi [Burkhardt 2017]
- 0.056 mM-1 s-1 for ethylmethylsulfoniopropionate (30°C, pH not specified in the publication); Ruegeria pomeroyi [Burkhardt 2017]
- 0.06 mM-1 s-1 for methylpropylsulfoniopropionate (30°C, pH not specified in the publication); Phaeobacter inhibens [Burkhardt 2017]
- 0.062 mM-1 s-1 for ethylmethylsulfoniopropionate (30°C, pH not specified in the publication); Phaeobacter inhibens [Burkhardt 2017]
- 0.071 mM-1 s-1 for diethylsulfoniopropionate (30°C, pH not specified in the publication); Ruegeria pomeroyi [Burkhardt 2017]
- 0.098 mM-1 s-1 for dimethylseleniopropionate (30°C, pH not specified in the publication); Ruegeria pomeroyi [Burkhardt 2017]
- 0.104 mM-1 s-1 for diethylsulfoniopropionate (30°C, pH not specified in the publication); Phaeobacter inhibens [Burkhardt 2017]
- 0.105 mM-1 s-1 for methylpropylsulfoniopropionate (30°C, pH not specified in the publication); Ruegeria pomeroyi [Burkhardt 2017]
- 0.111 mM-1 s-1 for dimethylsulfoniopropionate (30°C, pH not specified in the publication); Phaeobacter inhibens [Burkhardt 2017]
- 0.199 mM-1 s-1 for dimethylseleniopropionate (30°C, pH not specified in the publication); Phaeobacter inhibens [Burkhardt 2017]
- 1.08 mM-1 s-1 for ethylmethylsulfoniopropionate (30°C, pH not specified in the publication); Ruegeria pomeroyi [Burkhardt 2017]
- 1.32 mM-1 s-1 for dimethylsulfoniopropionate (30°C, pH not specified in the publication); Ruegeria pomeroyi [Burkhardt 2017]
- 1.35 mM-1 s-1 for methylpropylsulfoniopropionate (30°C, pH not specified in the publication); Ruegeria pomeroyi [Burkhardt 2017]
- 1.46 mM-1 s-1 for diethylsulfoniopropionate (30°C, pH not specified in the publication); Ruegeria pomeroyi [Burkhardt 2017]
- 1320 mM-1 s-1 for beta-dimethylsulfoniopropanoate (pH 8.0, 30°C); Halodesulfovibrio aestuarii [Lei 2018]
- 2.1 mM-1 s-1 for beta-dimethylsulfoniopropanoate (presence of Fe2+, pH 8.0, temperature not specified in the publication); Ruegeria pomeroyi [Brummett 2015]
- 3.82 mM-1 s-1 for 3-(thiolan-1-ium-1-yl)propanoate (30°C, pH not specified in the publication); Ruegeria pomeroyi [Burkhardt 2017]
- 3.85 mM-1 s-1 for beta-dimethylsulfoniopropanoate (presence of Mn2+, pH 8.0, temperature not specified in the publication); Ruegeria pomeroyi [Brummett 2015]
- 350 mM-1 s-1 for beta-dimethylsulfoniopropanoate (pH 8.0, 30°C); Alcaligenes faecalis [Lei 2018]
- 7.38 mM-1 s-1 for dimethylseleniopropionate (30°C, pH not specified in the publication); Ruegeria pomeroyi [Burkhardt 2017]

Specific activity:
- assay methods for crude cells and in vivo method for whole cells; Emiliania huxleyi [Steinke 2000]
- 1.02 µmol/min/mg (presence of Mn2+, pH 8.0, temperature not specified in the publication); Ruegeria pomeroyi [Brummett 2015]
- 1.08 µmol/min/mg (presence of Fe2+, pH 8.0, temperature not specified in the publication); Ruegeria pomeroyi [Brummett 2015]
- 1391 µmol/min/mg (pH 8, 30°C); Halodesulfovibrio aestuarii [Lei 2018]
- 390.1 µmol/min/mg; Alcaligenes sp. [De Souza 1995a]
- 902 µmol/min/mg (pH 8, 30°C); Alcaligenes faecalis [Lei 2018]

Function:
- physiological function (DMSP decomposition employs a concerted beta-elimination mechanism, where the substrate alpha-proton abstraction by residue Asp377 is coupled with the Cbeta-S bond dissociation and Calpha-Cbeta double bond formation. The reaction proceeds without any Omy species bridging the two ferric ions, although an Omy bridging species is observed in the crystal structures. A neutral residue Lys419 may be more favorable for the catalysis than protonated Lys419); Ruegeria lacuscaerulensis [Wang 2018]
- physiological function (comparison of DMSP lyases and lyase-like enzymes. Two conserved sequence motifs of the superfamily include the metal-ligating residues that are absolutely essential and other residues including an active site tyrosine that seems to play a relatively minor role in DMSP lysis); Alcaligenes faecalis, Halodesulfovibrio aestuarii [Lei 2018]

Expression:
- up-regulated (in a Roseobacter denitrificans-Salinispora arenicola dual co-culture, the Roseobacter denitrificans DMSP genes exhibits a large 2.7fold increase of gene expression compared to Roseobacter denitrificans solo-culture with a more rapid onset after initial mixing of the two bacteria); Roseobacter denitrificans [Conway 2012]
- up-regulated (the expression of the dddP gene is significantly induced by DMSP but not by peptide Val-Pro or casein); Ruegeria lacuscaerulensis [Wang 2015]

Localisation:
- cell surface (extracellular); Alcaligenes sp. [Yoch 1997]
- cytosol; Fusarium lateritium [Bacic 1998]
- intracellular; Oceanimonas doudoroffii [Yoch 1997]

Variants:
- Sulfitobacter J443, DddL-mutant has lost its Ddd+ phenotype, showing that this species has no other gene that can substitute for dddL, the wild type produces 385 nmol dimethylsulfide, the mutant produces only 0.7 nmol dimethylsulfide; Sulfitobacter sp. EE-36 [Curson 2008b]
- D295A (complete loss of activity); Roseovarius nubinhibens [Kirkwood 2010]
- D297A (complete loss of activity); Roseovarius nubinhibens [Kirkwood 2010]
- D307A (complete loss of activity); Roseovarius nubinhibens [Kirkwood 2010]
- D377A (complete loss of activity); Ruegeria lacuscaerulensis [Wang 2015]
- D377N (about 10% residual activity); Ruegeria lacuscaerulensis [Wang 2015]
- E406A (complete loss of activity); Roseovarius nubinhibens [Kirkwood 2010]
- E421A (complete loss of activity); Roseovarius nubinhibens [Kirkwood 2010]
- environmental protection (among 10 coccolithophores tested, DLA is restricted to Emiliana huxleyi and Gephyrocapsa oceanic. If DLA is restricted to a subset of coccolithophores, then those species are more likely to emit DMS directly in the sea. In ecosystems where coccolithophores form stable populations, species other than Emiliana huxleyi can make significant contributions to the particulate dimethylsulfionopropionate pool and hence hence to the amount of dimethylsulfionopropionate potentially available to the microbial loop); Emiliania huxleyi, Gephyrocapsa oceanica [Franklin 2010]
- H371A (complete loss of activity); Roseovarius nubinhibens [Kirkwood 2010]
- Y366A (20% residual activity); Ruegeria lacuscaerulensis [Wang 2015]

Subunits:
- dimer (2 * 18000-22000, SDS-PAGE, 2 * 18000, calculated from sequence, His-tagged recombinant protein); Ruegeria pomeroyi [Brummett 2015]
- dimer (2 * 49972, calculated, 2 * 50000, SDS-PAGE); Roseovarius nubinhibens [Kirkwood 2010]
- monomer (1 * 48000, SDS-PAGE); Alcaligenes sp. [De Souza 1995a]
- monomer (1 * 78000, SDS-PAGE); Ulva curvata [De Souza 1996]

Molecular weight:
- 35000 Da (dynamic light scattering); Ruegeria pomeroyi [Brummett 2015]
- 36000 Da (gel filtration); Ruegeria pomeroyi [Brummett 2015]
- 48000 Da (gel filtration); Alcaligenes sp. [De Souza 1995a]
- 49972 Da (2 * 49972, calculated, 2 * 50000, SDS-PAGE); Roseovarius nubinhibens [Kirkwood 2010]
- 50000 Da (2 * 49972, calculated, 2 * 50000, SDS-PAGE); Roseovarius nubinhibens [Kirkwood 2010]
- 78000 Da (1 * 78000, SDS-PAGE); Ulva curvata [De Souza 1996]
- 95300 Da (sedimentation equilibrium ultracentrifugation); Roseovarius nubinhibens [Kirkwood 2010]

pH optimum:
- 4-10 (activity is independent of the pH between pH 4 and pH 10); Fusarium lateritium [Bacic 1998]
- 5; Gephyrocapsa oceanica [Franklin 2010]
- 5.1; Vertebrata lanosa [Cantoni 1956]
- 6; Roseovarius nubinhibens, Ruegeria lacuscaerulensis [Kirkwood 2010, Wang 2015]
- 8; Alcaligenes sp., Ulva curvata, Acinetobacter bereziniae, Ruegeria pomeroyi [De Souza 1995a, De Souza 1996, Li 2017, Brummett 2015]

pH range:
- 4-10 (activity is independent of the pH between pH 4 and pH 10); Fusarium lateritium [Bacic 1998]
- 5-7 (more than 70% of maximum activity); Roseovarius nubinhibens [Kirkwood 2010]
- 6.5-9 (pH 6.5: about 20% of maximal activity, pH 9.0: about 40% loss of activity); Ulva curvata [De Souza 1996]

Temperature optimum:
- 20-30 °C; Fusarium lateritium [Bacic 1998]
- 30 °C (assay at); Roseovarius nubinhibens [Kirkwood 2010]
- 37-40 °C; Alcaligenes sp. [De Souza 1995a]
- 55-60 °C; Roseovarius nubinhibens [Kirkwood 2010]
- 60 °C; Acinetobacter bereziniae, Ruegeria lacuscaerulensis [Li 2017, Wang 2015]

Thermal stability:
- 60 °C (rapid loss of activity above); Roseovarius nubinhibens [Kirkwood 2010]

Storage:
- 4°C, 50 mM MES, pH 6, no detectable loss of activity over a period of several weeks; Roseovarius nubinhibens [Kirkwood 2010]

References:
[Cantoni 1956] Cantoni, G.L.; Anderson, D.G. Enzymatic cleavage of dimethylpropiothetin (1956), J. Biol. Chem., 222, 171-177.
[Ansede 1997] Ansede, J.H.; Yoch, D.C. Comparison of selenium and sulfur volatilization by dimethylsulfoniopropionate lyase (DMSP) in two marine bacteria and estuarine sediments (1997), FEMS Microbiol. Ecol., 23, 315-324.
[Bacic 1998] Bacic, M.K.; Yoch, D.C. In vivo characterization of dimethylsulfoniopropionate lyase in the fungus Fusarium lateritium (1998), Appl. Environ. Microbiol., 64, 106-111.
[Yoch 1997] Yoch, D.C.; Ansede, J.H.; Rabinowitz, K.S. Evidence for intracellular and extracellular dimethylsulfoniopropionate (DSMP) lyases and DMSP uptake sites in two species of marine bacteria (1997), Appl. Environ. Microbiol., 63, 3182-3188.
[De Souza 1995a] De Souza, M.P.; Yoch, D.C. Purification and characterization of dimethylsulfoniopropionate lyase from an Alcaligenes-like dimethyl sulfide-producing marine isolate (1995), Appl. Environ. Microbiol., 61, 21-26.
[De Souza 1995b] De Souza, M.P.; Yoch, D.C. Comparative physiology of dimethyl sulfide production by dimethylsulfoniopropionate lyase in Pseudomonas doudoroffii and Alcaligenes sp. strain M3A (1995), Appl. Environ. Microbiol., 61, 3986-3991.
[De Souza 1996] De Souza, M.P.; Chen, Y.P.; Yoch, D.C. Dimethylsulfoniopropionate lyase from the marine macroalga Ulva carvata: purification and characterization of the enzyme (1996), Planta, 199, 433-438.
[Ansede 1999] Ansede, J.H.; Pellechia, P.J.; Yoch, D.C. Metabolism of acrylate to beta-hydroxypropionate and its role in dimethylsulfoniopropionate lyase induction by a salt marsh sediment bacterium, Alcaligenes faecalis M3A (1999), Appl. Environ. Microbiol., 65, 5075-5081.
[Ansede 2001] Ansede, J.H.; Pellechia, P.J.; Yoch, D.C. Nuclear magnetic resonance analysis of [1-3C]dimethylsulfoniopropionate (DMSP) and [1-13C]acrylate metabolism by a DMSP lyase-producing marine isolate of the alpha-subclass of Proteobacteria (2001), Appl. Environ. Microbiol., 67, 3134-3139.
[Wolfe 2002] Wolfe, G.V.; Storm, S.L.; Holmes, J.L.; Radzio, T.; Olson, M.B. Dimethylsulfoniopropionate cleavage by marine phytoplankton in response to mechanical, chemical, or dark stress (2002), J. Phycol., 38, 948-960.
[Steinke 2000] Steinke, M.; Malin, G.; Turner, S.M.; Liss, P.S. Determinations of dimethylsulfoniopropionate (DMSP) lyase activity using headspace analysis of dimethylsulfide (DMS) (2000), J. Sea Res., 43, 233-244.
[Niki 2000] Niki, T.; Kunugi, M.; Otsuki, A. DMSP lyase activity in five marine phytoplankton species: Its potential importance in DMS production (2000), Mar. Biol., 136, 759-764.
[Curson 2008a] Curson, A.R.; Rogers, R.; Todd, J.D.; Brearley, C.A.; Johnston, A.W. Molecular genetic analysis of a dimethylsulfoniopropionate lyase that liberates the climate-changing gas dimethylsulfide in several marine alpha -proteobacteria and Rhodobacter sphaeroides (2008), Environ. Microbiol., 10, 1099.
[Curson 2008b] Curson, A.R.; Rogers, R.; Todd, J.D.; Brearley, C.A.; Johnston, A.W. Molecular genetic analysis of a dimethylsulfoniopropionate lyase that liberates the climate-changing gas dimethylsulfide in several marine alpha-proteobacteria and Rhodobacter sphaeroides (2008), Environ. Microbiol., 10, 757-767.
[Franklin 2010] Franklin, D.; Steinke, M.; Young, J.; Probert, I.; Malin, G. Dimethylsulphoniopropionate (DMSP), DMSPlyase activity (DLA) and dimethylsulphide (DMS) in 10 species of coccolithophore (2010), Mar. Ecol. Prog. Ser., 410, 13-23.
[Kirkwood 2010] Kirkwood, M.; Le Brun, N.E.; Todd, J.D.; Johnston, A.W. The dddP gene of Roseovarius nubinhibens encodes a novel lyase that cleaves dimethylsulfoniopropionate into acrylate plus dimethyl sulfide (2010), Microbiology, 156, 1900-1906.
[Conway 2012] Conway, C.A.; Esiobu, N.; Lopez, J.V. Co-cultures of Pseudomonas aeruginosa and Roseobacter denitrificans reveal shifts in gene expression levels compared to solo cultures (2012), ScientificWorldJournal, 2012, 120108.
[Brummett 2016] Brummett, A.E.; Dey, M. New mechanistic insight from substrate- and product-bound structures of the metal-dependent dimethylsulfoniopropionate lyase DddQ (2016), Biochemistry, 55, 6162-6174 .
[Lei 2018] Lei, L.; Cherukuri, K.P.; Alcolombri, U.; Meltzer, D.; Tawfik, D.S. The dimethylsulfoniopropionate (DMSP) lyase and lyase-like cupin family consists of bona fide DMSP lyases as well as other enzymes with unknown function (2018), Biochemistry, 57, 3364-3377 .
[Wang 2018] Wang, Y.; Chen, S. How is DMSP decomposed when catalyzed by RlDddP binuclear iron DMSP lyase? (2018), J. Catal., 360, 1-8 .
[Li 2017] Li, C.Y.; Zhang, D.; Chen, X.L.; Wang, P.; Shi, W.L.; Li, P.Y.; Zhang, X.Y.; Qin, Q.L.; Todd, J.D.; Zhang, Y.Z. Mechanistic insights into dimethylsulfoniopropionate lyase DddY, a new member of the cupin superfamily (2017), J. Mol. Biol., 429, 3850-3862 .
[Wang 2015] Wang, P.; Chen, X.L.; Li, C.Y.; Gao, X.; Zhu, D.Y.; Xie, B.B.; Qin, Q.L.; Zhang, X.Y.; Su, H.N.; Zhou, B.C.; Xun, L.Y.; Zhang, Y.Z. Structural and molecular basis for the novel catalytic mechanism and evolution of DddP, an abundant peptidase-like bacterial dimethylsulfoniopropionate lyase a new enzyme from an old fold (2015), Mol. Microbiol., 98, 289-301 .
[Burkhardt 2017] Burkhardt, I.; Lauterbach, L.; Brock, N.; Dickschat, J. Chemical differentiation of three DMSP lyases from the marine Roseobacter group (2017), Org. Biomol. Chem., 15, 4432-4439 .
[Brummett 2015] Brummett, A.; Schnicker, N.; Crider, A.; Todd, J.; Dey, M. Biochemical, kinetic, and spectroscopic characterization of Ruegeria pomeroyi DddW - A mononuclear iron-dependent DMSP lyase (2015), PLoS ONE, 10, e0127288 .